EC 3.1.3.48, protein-tyrosine-phosphatase (SABIO-RK enzyme)
Other names: protein-tyrosine-phosphate phosphohydrolase; phosphotyrosine phosphatase; phosphoprotein phosphatase (phosphotyrosine); phosphotyrosine histone phosphatase; protein phosphotyrosine phosphatase; tyrosylprotein phosphatase; phosphotyrosine protein phosphatase; phosphotyrosylprotein phosphatase; tyrosine O-phosphate phosphatase; PPT-phosphatase; PTPase; [phosphotyrosine]protein phosphatase; PTP-phosphatase
Class: Hydrolases > Acting on ester bonds > Phosphoric monoester hydrolases

Reactions measured:
- H2O + Protein tyrosine phosphate <-> Phosphate + Protein tyrosine
- H2O + 4-Nitrophenyl phosphate <-> Phosphate + p-Nitrophenol
- H2O + beta-Naphthyl phosphate <-> Phosphate + beta-Naphthol
- H2O + Phenolic phosphate <-> Phosphate + Phenol
- H2O + 8-Fluoro-4-methylumbelliferyl phosphate <-> Phosphate + 8-Fluoro-4-methylumbelliferone
- H2O + 6-Fluoro-4-methylumbelliferyl phosphate <-> Phosphate + 6-Fluoro-4-methylumbelliferone
- H2O + 6,8-Difluoro-4-methylumbelliferyl phosphate <-> Phosphate + 6,8-Difluoro-4-methylumbelliferone
- H2O + 5-Fluoro-4-methylumbelliferyl phosphate <-> Phosphate + 5-Fluoro-4-methylumbelliferone
- H2O + 4-Trifluoromethylphenyl phosphate <-> Phosphate + 4-Trifluoromethylphenol
- H2O + 4-Methylumbelliferyl phosphate <-> Phosphate + 4-Methylumbelliferone
- H2O + 4-Cyanophenyl phosphate <-> Phosphate + 4-Cyanophenol
- H2O + 4-Chlorophenyl phosphate <-> Phosphate + 4-Chlorophenol
- H2O + 3-O-Methylfluorescein phosphate <-> Phosphate + 3-O-Methylfluorescein
- H2O + 2-Chloro-4-nitrophenyl phosphate <-> Phosphate + 2-Chloro-4-nitrophenol
- H2O + 3-Chlorophenyl phosphate <-> Phosphate + 3-Chlorophenol
- H2O + 3-Nitrophenyl phosphate <-> Phosphate + 3-Nitrophenol
- H2O + 4-Ethylphenyl phosphate <-> Phosphate + 4-Ethylphenol
- H2O + 4-Fluorophenyl phosphate <-> Phosphate + p-Fluorophenol
- H2O + Phosphotyrosine <-> Phosphate + Tyrosine
- H2O + Proteine tyrosine phosphate <-> Phosphate + Protein tyrosine
- ((IFNRJ2_activated)(SHP2)) <-> IFNRJ2 + SHP2
- H2O + L-Phosphotyrosine <-> Phosphate + L-Tyrosine
- H2O + Adenosine 2'-phosphate <-> Phosphate + Adenosine
- H2O + Protein tyrosine diphosphate <-> 2 Phosphate + Protein tyrosine
- H2O + P-Erk2 <-> Phosphate + Erk2
- Abietate + PTP1B <-> Enzyme-inhibitor complex
- Dehydroabietic acid + PTP1B <-> Enzyme-inhibitor complex
- H2O + Fluorescein diphosphate <-> Phosphate + Fluorescein monophosphate